Drug: Tyrothricin (USP/INN)
KEGG drug D06262
Also called: Bactratycin (TN)

[Properties]
  Source: Brevibacillus brevis
  Component: Tyrocidine, Gramicidin S, Gramicidin A

[Efficacy]
  Antibacterial

[Classification]
  Anatomical Therapeutic Chemical (ATC) classification > D DERMATOLOGICALS > D06 ANTIBIOTICS AND CHEMOTHERAPEUTICS FOR DERMATOLOGICAL USE > D06A ANTIBIOTICS FOR TOPICAL USE > D06AX Other antibiotics for topical use > D06AX08 Tyrothricin
  Anatomical Therapeutic Chemical (ATC) classification > R RESPIRATORY SYSTEM > R02 THROAT PREPARATIONS > R02A THROAT PREPARATIONS > R02AB Antibiotics > R02AB02 Tyrothricin
  Anatomical Therapeutic Chemical (ATC) classification > S SENSORY ORGANS > S01 OPHTHALMOLOGICALS > S01A ANTIINFECTIVES > S01AA Antibiotics > S01AA05 Tyrothricin

[Comment]
  polypeptide-antibiotic
  ATC code: D06AX08 R02AB02 S01AA05

[Cross-references]
  CAS: 1404-88-2
  PubChem: 47207920
  NIKKAJI: J301.779F
